Pathway: polypeptide chain elongation
Organism: Bacteroides fragilis (strain YCH46)

Class: Protein biosynthesis

Member: Elongation factor P, gene efp (BF0486), UniProt P70889
  Location: Cytoplasm
  Function: Involved in peptide bond synthesis. Stimulates efficient translation and peptide-bond synthesis on native or reconstituted 70S ribosomes in vitro. Probably functions indirectly by altering the affinity of the ribosome for aminoacyl-tRNA, thus increasing their reactivity as acceptors for peptidyl transferase (By similarity).
